# 2-Methoxy-6-all-trans-polyprenyl-1,4-benzoquinol
KEGG compound C19858
Also called: 2-Methoxy-6-(all-trans-polyprenyl)benzene-1,4-diol

[Properties]
  Formula: C12H16O3(C5H8)n

[Reactions]
  S-Adenosyl-L-methionine + 2-Methoxy-6-all-trans-polyprenyl-1,4-benzoquinol <=> S-Adenosyl-L-homocysteine + 5-Methoxy-2-methyl-3-(all-trans-polyprenyl)benzene-1,4-diol (R09737, EC 2.1.1.201)
  2-Polyprenyl-6-methoxyphenol + Oxygen <=> 2-Methoxy-6-all-trans-polyprenyl-1,4-benzoquinol + H2O (R12658, EC 1.14.13.-)
  2-Polyprenyl-6-methoxyphenol + 2 Reduced [2Fe-2S] ferredoxin + Oxygen + 2 H+ <=> 2-Methoxy-6-all-trans-polyprenyl-1,4-benzoquinol + 2 Oxidized [2Fe-2S] ferredoxin + H2O (R13426, EC 1.14.15.46)
  2-Polyprenyl-6-methoxyphenol + Prephenate + Acceptor <=> 2-Methoxy-6-all-trans-polyprenyl-1,4-benzoquinol + Phenylpyruvate + CO2 + Reduced acceptor (R13440, EC 1.97.1.15)

[Pathways]
  Ubiquinone and other terpenoid-quinone biosynthesis (map00130)
  Metabolic pathways (map01100)
  Biosynthesis of secondary metabolites (map01110)
  Biosynthesis of cofactors (map01240)

[Modules]
  Ubiquinone biosynthesis, prokaryotes, chorismate (+ polyprenyl-PP) => ubiquinol (M00117)
  Ubiquinone biosynthesis, eukaryotes, 4-hydroxybenzoate + polyprenyl-PP => ubiquinone (M00128)
  Ubiquinone biosynthesis, O2-independent, prokaryotes, chorismate (+ polyprenyl-PP) => ubiquinol (M00989)

[Cross-references]
  PubChem: 135626325
  ChEBI: 84166
